# HSPH1 (heat shock protein family H (Hsp110) member 1)

Organism: Homo sapiens
Source: CollecTRI2
Regulator class: candidate transcription cofactor
Content: signed links from curated resources and from text mining of abstracts (ExTRI2); counts in brackets are statements of an increase or a decrease

Activated targets (17):
- BCL6 (BCL6 transcription repressor): ExTRI2; PMID 25573990
- BDNF (brain derived neurotrophic factor): ExTRI2 (3 up, 0 down); PMID 28580422
- CCL2 (C-C motif chemokine ligand 2): ExTRI2; PMID 36963359
- CD40 (CD40 molecule): ExTRI2 (2 up, 0 down); PMID 16164037
- CD86 (CD86 molecule): ExTRI2; PMID 16164037
- HIF1A (hypoxia inducible factor 1 subunit alpha): ExTRI2 (4 up, 0 down); PMID 28185835
- HSPA1A (heat shock protein family A (Hsp70) member 1A): SIGNOR (2 up, 0 down); PMID 19754877
- HSPA1B (heat shock protein family A (Hsp70) member 1B): ExTRI2, SIGNOR (3 up, 0 down); PMID 19754877, 18658041
- HSPA4 (heat shock protein family A (Hsp70) member 4): ExTRI2 (20 up, 0 down); PMID 19754877, 20542028, 25088258, 31173393, 26873636, 19028714
- HSPA4L (heat shock protein family A (Hsp70) member 4 like): ExTRI2; PMID 9006898, 9144406, 16923965
- IFNG (interferon gamma): ExTRI2; PMID 34270395
- IL6 (interleukin 6): ExTRI2 (2 up, 0 down); PMID 16164037, 29209566
- MAPK14 (mitogen-activated protein kinase 14): ExTRI2; PMID 12180991
- MYC (MYC proto-oncogene, bHLH transcription factor): ExTRI2; PMID 25573990
- STAT3 (signal transducer and activator of transcription 3): ExTRI2; PMID 19754877
- TEAD4 (TEA domain transcription factor 4): ExTRI2; PMID 35986277
- YAP1 (Yes1 associated transcriptional regulator): ExTRI2; PMID 35986277

Repressed targets (8):
- CASP9 (caspase 9): ExTRI2 (0 up, 2 down); PMID 18681888, 16857185
- EI24 (EI24 autophagy associated transmembrane protein): ExTRI2; PMID 24903326
- LGALS7 (galectin 7): ExTRI2; PMID 24903326
- HSPA8 (heat shock protein family A (Hsp70) member 8): ExTRI2 (0 up, 2 down); PMID 10860841, 15292236, 21557931
- DNAH8 (dynein axonemal heavy chain 8): ExTRI2 (0 up, 2 down); PMID 15292236
- CASP3 (caspase 3): ExTRI2 (2 up, 1 down); PMID 18083346, 18681888
- CFTR (CF transmembrane conductance regulator): ExTRI2; PMID 22505710
- SNCA (synuclein alpha): ExTRI2 (0 up, 2 down); PMID 31685606

Targets with no sign in the literature, given a positive sign by the database's default rules (6):
- AKT1 (AKT serine/threonine kinase 1): ExTRI2; PMID 16076962
- ANKRD36B (ankyrin repeat domain 36B): ExTRI2; PMID 12750279
- CA9 (carbonic anhydrase 9): ExTRI2; PMID 17146628
- DNAJB1P1 (DNAJB1 pseudogene 1): ExTRI2; PMID 10860841
- HSPA5 (heat shock protein family A (Hsp70) member 5): ExTRI2; PMID 18083346
- PMEL (premelanosome protein): ExTRI2; PMID 12750279
